Organism: Lysinibacillus sphaericus (strain C3-41)

Member: 2-succinyl-5-enolpyruvyl-6-hydroxy-3-cyclohexene-1-carboxylate synthase, gene menD (Bsph_4277), UniProt B1HY21, EC 2.2.1.9
  isochorismate + 2-oxoglutarate + H(+) = 5-enolpyruvoyl-6-hydroxy-2-succinyl-cyclohex-3-ene-1-carboxylate + CO2 [RHEA:25593]
  Cofactors: Mg(2+), Mn(2+), thiamine diphosphate
  Function: Catalyzes the thiamine diphosphate-dependent decarboxylation of 2-oxoglutarate and the subsequent addition of the resulting succinic semialdehyde-thiamine pyrophosphate anion to isochorismate to yield 2-succinyl-5-enolpyruvyl-6-hydroxy-3-cyclohexene-1-carboxylate (SEPHCHC).
  Evidence for the pathway: by sequence model

Sub-pathway: menaquinol from 1,4-dihydroxy-2-naphthoate
Step 2 of 2: Demethylmenaquinone methyltransferase, gene menG (Bsph_1933), UniProt B1HTA6, EC 2.1.1.163
  a 2-demethylmenaquinol + S-adenosyl-L-methionine = a menaquinol + S-adenosyl-L-homocysteine + H(+) [RHEA:42640]
  Function: Methyltransferase required for the conversion of demethylmenaquinol (DMKH2) to menaquinol (MKH2).
  Evidence for the pathway: by sequence model

Pathway: menaquinone biosynthesis (quinol/quinone metabolism) in Lysinibacillus sphaericus (strain C3-41).
